Curated lipid reactions of one Drosophila melanogaster enzyme (SwissLipids):

1. 1-hexadecanoyl-sn-glycero-3-phosphocholine + (9Z)-hexadecenoyl-CoA => 1-hexadecanoyl-2-(9Z-hexadecenoyl)-sn-glycero-3-phosphocholine + CoA (RHEA:37208)
2. (9Z)-octadecenoyl-CoA + 1-hexadecanoyl-sn-glycero-3-phosphocholine => CoA + 1-hexadecanoyl-2-(9Z-octadecenoyl)-sn-glycero-3-phosphocholine (RHEA:35992)
3. (9Z)-hexadecenoyl-CoA + 1-hexadecanoyl-sn-glycero-3-phosphoethanolamine => 1-hexadecanoyl-2-(9Z-hexadecenoyl)-sn-glycero-3-phosphoethanolamine + CoA (RHEA:37420)
4. 1-hexadecanoyl-sn-glycero-3-phosphoethanolamine + (9Z)-octadecenoyl-CoA => 1-hexadecanoyl-2-(9Z-octadecenoyl)-sn-glycero-3-phosphoethanolamine + CoA (RHEA:36016)
5. 1-hexadecanoyl-sn-glycero-3-phosphoethanolamine + (9Z,12Z)-octadecadienoyl-CoA => CoA + 1-hexadecanoyl-2-(9Z,12Z-octadecadienoyl)-sn-glycero-3-phosphoethanolamine (RHEA:36020)
6. (9Z)-octadecenoyl-CoA + 1-(9Z-octadecenoyl)-sn-glycero-3-phospho-(1'-sn-glycerol) => 1,2-di-(9Z-octadecenoyl)-sn-glycero-3-phospho-(1'-sn-glycerol) + CoA (RHEA:37652)
7. 1-(9Z-octadecenoyl)-sn-glycero-3-phospho-L-serine + (9Z)-hexadecenoyl-CoA => 1-(9Z-octadecenoyl)-2-(9Z-hexadecenoyl)-sn-glycero-3-phospho-L-serine + CoA (RHEA:37400)
8. 1-(9Z-octadecenoyl)-sn-glycero-3-phospho-L-serine + (9Z)-octadecenoyl-CoA => CoA + 1,2-di-(9Z-octadecenoyl)-sn-glycero-3-phospho-L-serine (RHEA:37408)

The entry described above is oys (Lysophospholipid acyltransferase 6, Q6NN55), Drosophila melanogaster.